Caption: Graphical representation of the comparative review of NAFLD and AFLD signaling pathway and effectors. High fat and high carbohydrate diet-induced NAFLD can be modulated by Nrf2/FXR/LXRα/RXR/SREBP-1c, PI3K/AKT/SREBP-1c, AMPK/SERCA2b, LILRB4/SHP1/TRAF6/NF-κB/MAPK, and TAZ/Ihh signaling pathways. Ethanol-induced AFLD can be modulated by STING-IRF3-Bax, C3 /CYP2E1/Gly-tRF/SIRT1, LRP6/Wnt/β-catenin/CYP2E1, and miR-219a-5p/p66Shc signaling pathways. NAFLD and AFLD share two signaling pathways, SIRT1/AMPK/SREBP-1c and PI3K/AKT/SREBP-1c, while other pathways are owned by each other specifically. A variety of natural flavonoids can improve NAFLD, including fisetin, apigenin, puerarin, and curcumin; and AFLD, including magnolol, dihydromyricetin, gentiopicroside, and swertiamarin. In addition, NAFLD and AFLD can also be improved by probiotics and Akkermansia muciniphila. Ultimately, NAFLD and AFLD could be reversed to achieve a homeostasis of lipid metabolism.
Paper: Similarities and Differences: A Comparative Review of the Molecular Mechanisms and Effectors of NAFLD and AFLD. Pengyi Zhang, et al. Front Physiol. 2021;12:710285. PMC8362097, F1
Pathway figure: Similarities and Differences: A Comparative Review of the Molecular Mechanisms and Effectors of NAFLD and AFLD
